docosanoate + 2 Fe(II)-[cytochrome b5] + O2 + 2 H(+) = 2-hydroxydocosanoate + 2 Fe(III)-[cytochrome b5] + H2O
Rhea reaction RHEA:39819

Left side:
- docosanoate [behenate]: CHEBI:23858; formula C22H43O2, charge -1; SMILES CCCCCCCCCCCCCCCCCCCCCC(=O)[O-]
- O2 [dioxygen]: CHEBI:15379; formula O2, charge 0; SMILES O=O
- 2 x Fe(II)-[cytochrome b5]: GENERIC:10438; reactive part Fe(2+) (CHEBI:29033)
- 2 x H(+) [hydron]: CHEBI:15378; formula H, charge 1; SMILES [H+]
Right side:
- 2-hydroxydocosanoate [2-hydroxybehenate]: CHEBI:76722; formula C22H43O3, charge -1; SMILES CCCCCCCCCCCCCCCCCCCCC(O)C(=O)[O-]
- H2O [water]: CHEBI:15377; formula H2O, charge 0; SMILES O
- 2 x Fe(III)-[cytochrome b5]: GENERIC:10439; reactive part Fe(3+) (CHEBI:29034)
Reaction SMILES (left to right): CCCCCCCCCCCCCCCCCCCCCC(=O)[O-].[Fe+2].[Fe+2].O=O.[H+].[H+]>>CCCCCCCCCCCCCCCCCCCCC(O)C(=O)[O-].[Fe+3].[Fe+3].[H]O[H]
Status: approved, chemically balanced.
Specific form of: a 1,2-saturated fatty acid + 2 Fe(II)-[cytochrome b5] + O2 + 2 H(+) = a 2-hydroxy fatty acid + 2 Fe(III)-[cytochrome b5] + H2O (RHEA:39983)

Enzymes curated in Swiss-Prot (4 proteins, 4 organisms):
- Homo sapiens (Human): FA2H, Fatty acid 2-hydroxylase (Q7L5A8; physiological direction left-to-right; experimental; PMID:15337768)
- Macaca fascicularis (Crab-eating macaque) (Cynomolgus monkey): FA2H, Fatty acid 2-hydroxylase (Q4R4P4; physiological direction left-to-right; by similarity)
- Mus musculus (Mouse): Fa2h, Fatty acid 2-hydroxylase (Q5MPP0; physiological direction left-to-right; by similarity)
- Rattus norvegicus (Rat): Fa2h, Fatty acid 2-hydroxylase (Q2LAM0; physiological direction left-to-right; by similarity)

Literature: PMID:15337768
